H2BC11: pathway-derived functional interactions
Reactome functional interaction network. Organism: Homo sapiens.

- H2BC11 is acted on by [catalysis] ATF2.
- H2BC11 is acted on by [expression control] BCL3, CEBPB, SIRT6, SMARCA4, SMARCB1, TAF1, TAF7, TRIM28.
- H2BC11 is functionally linked, without direction, to [same complex, shared input] CDC73, CTR9, LEO1, PAF1, RNF20, RNF40, RPS27A, RTF1, SKIC8, UBA52, UBB, UBC, UBE2A, UBE2B, WAC.